Poly I-C
organism not stated, Comparative Toxicogenomics Database, MeSH D011070

Poly I-C results in increased expression of mRNA:
- IRF3 (PMID 19426678)

Poly I-C binds to protein:
- TLR3 (PMID 23458896)

Interactions in context:
- Luteolin inhibits the reaction [Poly I-C results in increased expression of IRF3 mRNA] (PMID 19426678)
- Poly I-C binds to and results in increased activity of TLR3 protein (PMID 17345100, 19426678, 23266719)
